GM-CSF

Ligands:
gimsilumab (antibody, binding, selective; pKd 10.8-11.0; human)
lenzilumab (antibody, binding, selective; pKd 10.0; human)
namilumab (antibody, binding, selective; pKd 10.3; human; PMID 16697465)
otilimab (antibody, binding, selective; pKd 11.1; human)
plonmarlimab (antibody, binding, selective; pKd 10.0; human)